C6 finger transcription factor fumR (gene FUMR, UniProt Q4WAY8, HMDBP12158); also called Fumagillin gene cluster regulator

Organism: Aspergillus fumigatus Af293
Specific function: Transcription factor that regulates the expression of the gene clusters that mediate the biosynthesis of pseurotin and fumagillin (PubMed:24116213).
Domains: Zn_clus (PF00172)

Associated metabolites
fumagillin

Gene Ontology
Biological process: pseurotin A biosynthetic process; positive regulation of pseurotin A biosynthetic process; positive regulation of fumagillin biosynthetic process; fumagillin biosynthetic process
Cellular component: nucleus
Molecular function: DNA-binding transcription factor activity, RNA polymerase II-specific; DNA binding; zinc ion binding

References
PMID 12075057, PMID 16372009, PMID 14913169, PMID 9177176, PMID 18209961, PMID 24116213, PMID 24082142